superpathway of tetrahydrofolate biosynthesis and salvage

16 reactions in ModelSEED biochemistry, ordered through shared intermediates.

1. GTP 7,8-8,9-dihydrolase (rxn00299): H2O + GTP => Formate + H+ + 7,8-Dihydroneopterin 3'-triphosphate. EC 3.5.4.16
2. R04638 (rxn03173): H2O + 7,8-Dihydroneopterin 3'-triphosphate => PPi + H+ + Dihydroneopterin phosphate. EC 3.6.1.-, 3.6.1.67; dG'0 -9.5 +/- 1.6 kcal/mol (dGPredictor)
3. R04621 (rxn03168): H2O + Dihydroneopterin phosphate => Phosphate + Dihydroneopterin. EC 3.6.1.-; dG'0 -3.6 +/- 0.3 kcal/mol (eQuilibrator)
4. 2-amino-4-hydroxy-6-(D-erythro-1,2,3-trihydroxypropyl)-7,8-dihydropteridine glycolaldehyde-lyase (rxn02504): Dihydroneopterin <=> Glycolaldehyde + 6-hydroxymethyl dihydropterin. EC 4.1.2.25
5. ATP:2-amino-4-hydroxy-6-hydroxymethyl-7,8-dihydropteridine 6'-pyrophosphotransferase (rxn02503): ATP + 6-hydroxymethyl dihydropterin <=> AMP + H+ + 2-Amino-4-hydroxy-6-hydroxymethyl-7-8-dihydropteridinediphosphate. EC 2.7.6.3
6. 2-amino-4-hydroxy-6-hydroxymethyl-7,8-dihydropteridine-diphosphate:4-aminobenzoate 2-amino-4-hydroxydihydropteridine-6-methenyltransferase (rxn02201): ABEE + 2-Amino-4-hydroxy-6-hydroxymethyl-7-8-dihydropteridinediphosphate => PPi + Dihydropteroate. EC 2.5.1.15
7. 7,8-dihydropteroate:L-glutamate ligase (ADP-forming) (rxn01603): ATP + L-Glutamate + Dihydropteroate <=> ADP + Phosphate + H+ + Dihydrofolate. EC 6.3.2.12, 6.3.2.17
8. 5,6,7,8-tetrahydrofolate:NADP+ oxidoreductase (rxn00686): NADP + Tetrahydrofolate <=> NADPH + H+ + Dihydrofolate. EC 1.5.1.3; dG'0 4.5 +/- 1.5 kcal/mol (openTECR)
9. 5,10-Methenyltetrahydrofolate 5-hydrolase (decyclizing) (rxn01211): H2O + 5-10-Methenyltetrahydrofolate <=> H+ + 10-Formyltetrahydrofolate. EC 3.5.4.9; dG'0 -0.4 +/- 1.3 kcal/mol (openTECR)
10. 10-Formyltetrahydrofolate:5'-phosphoribosylglycinamide formyltransferase (rxn03004): 10-Formyltetrahydrofolate + GAR <=> H+ + Tetrahydrofolate + N-Formyl-GAR. EC 2.1.2.2
11. unnamed reaction (rxn46254): H2O + 5-10-METHENYL-THF-GLU-N <=> H+ + FORMYL-THF-GLU-N. EC 3.5.4.9
12. unnamed reaction (rxn43869): GAR + FORMYL-THF-GLU-N <=> H+ + N-Formyl-GAR + THF-GLU-N. EC 2.1.2.2
13. unnamed reaction (rxn41508): NADP + THF-GLU-N <=> NADPH + H+ + DIHYDROFOLATE-GLU-N. EC 1.5.1.3
14. chorismate:L-glutamine aminotransferase (rxn01257): L-Glutamine + Chorismate <=> L-Glutamate + ADC. EC 2.6.1.85
15. 4-amino-4-deoxychorismate pyruvate-lyase (rxn03841): ADC => Pyruvate + H+ + ABEE. EC 4.1.3.38
16. unnamed reaction (rxn47399): L-Glutamate => L-Glutamine + Chorismate. EC 2.6.1.85

Classes: Folate Biosynthesis; Vitamin Biosynthesis; Cofactor, Prosthetic Group, Electron Carrier, and Vitamin Biosynthesis

Contains: 4-aminobenzoate biosynthesis; 6-hydroxymethyl-dihydropterin diphosphate biosynthesis I; superpathway of tetrahydrofolate biosynthesis; tetrahydrofolate biosynthesis; tetrahydrofolate salvage from 5,10-methenyltetrahydrofolate